# Autographiviridae endonuclease
KEGG ortholog K27282

Functional classification:
- KEGG Orthology (KO) > Not Included in Pathway or Brite > Unclassified: genetic information processing > Viral proteins
